Pathway figure: Proposed mechanisms for ziyuglycoside II induced cell cycle arrest and apoptosis in MDA-MB-435 cells
Paper: Ziyuglycoside II Inhibits the Growth of Human Breast Carcinoma MDA-MB-435 Cells via Cell Cycle Arrest and Induction of Apoptosis through the Mitochondria Dependent Pathway. Xue Zhu, et al. Int J Mol Sci. 2013 Sep;14(9):18041-18055. PMC3794768, F8

Caption: The proposed mechanisms for ziyuglycoside II induced cell cycle arrest and apoptosis in MDA-MB-435 cells. Ziyuglycoside II increased the accumulation of ROS, which resulted in the up-regulated expression of p53, p21 and Bax but down regulated expression of Bcl-2 in MDA-MB-435 cells. Consequently, the mitochondrial membrane potential (MMP) was reduced and then accelerated the release of cytochrome c into cytoplasm leading to the apoptosis of MDA-MB-435 cells via the caspase-3 and caspase-9 dependent pathway.
